Curated chemical-gene interactions, Comparative Toxicogenomics Database
Organism: Rattus norvegicus

The compound results in increased expression of mRNA:
- Sult1a1, Sult2a1 (PMID 16443358)

The compound results in increased activity of protein:
- Sult1a1 (PMID 16443358)

Effects on cell and tissue processes:
- the compound results in decreased cell growth, in Neuroglia, Cell Line, Tumor (PMID 29885857)
- the compound results in decreased cell population proliferation, in Neuroglia, Cell Line, Tumor (PMID 29885857)
- the compound results in decreased DNA replication, in Neuroglia, Cell Line, Tumor, Cell Nucleus (PMID 29885857)

Compound: 2,5-dihydroxybenzoic acid (MeSH C010925)
